The Sterol-regulated Lysoplasmalogenase (TMEM68) Family (TC 9.B.446)
============================================================

Transporter Classification Database family. Class 9: Incompletely Characterized Transport Systems; subclass 9.B: Putative transport proteins.

The Sterol-regulated Lysoplasmalogenase (TMEM68) Family Lysoplasmalogens, acyl transferases, are a class of vinyl ether bioactive lipids that have a central role in plasmalogen metabolism and membrane fluidity. The liver X receptor transcription factors (LXRs) are important determinants of cellular lipid homeostasis owing to their ability to regulate cholesterol and fatty acid metabolism. van Wouw et al. 2022 mapped the lipidome of bone marrow-derived macrophages (BMDM) following LXR activation. A reduction in the levels of lysoplasmalogen species was observed in the absence of changes in the levels of plasmalogens. Transcriptional profiling of LXR-activated macrophages identified the gene encoding TMEM86a, an integral endoplasmic reticulum protein, as a sterol-regulated gene. TMEM86a is a direct transcriptional target of LXR in macrophages and microglia, and it is highly expressed in TREM2(+)/lipid-associated macrophages in human atherosclerotic plaques, where its expression positively correlates with other LXR-regulated genes. Both murine and human TMEM86a display active lysoplasmalogenase activity that can be abrogated by inactivating mutations in the predicted catalytic site. Consequently, overexpression of Tmem86a in BMDM markedly reduces lysoplasmalogen abundance and membrane fluidity, while reciprocally, silencing of Tmem86a increases basal lysoplasmalogen levels and abrogates the LXR-dependent reduction of this lipid species. Thus, TMEM86a is a sterol-regulated lysoplasmalogenase in macrophages that contributes to sterol-dependent membrane remodeling (van Wouw et al. 2022). TMEM68 functions as an acyltransferase and affects lipogenic gene expression, glycerolipid metabolism and TG storage in mammalian cells (Wang et al. 2023).